Caption: Enzymes of the central metabolism with the biosynthetic pathway of 2-ketoisovalerate/l-valine and l-lysine in C. glutamicum. Abbreviations: AHAIR, acetohydroxyacid isomeroreductase; AHAS, acetohydroxyacid synthase; AK, acetate kinase; DHAD, dihydroxyacid dehydratase; PCx, pyruvate carboxylase; PDHC, pyruvate dehydrogenase complex; PEP, phosphoenolpyruvate; PEPCk, PEP carboxykinase; PEPCx, PEP carboxylase; PK, pyruvate kinase; PTA, phosphotransacetylase; PQO, pyruvate:quinone oxidoreductase; TA, transaminase B; TCA, tricarboxylic acid.
Paper: Platform Engineering of Corynebacterium glutamicum with Reduced Pyruvate Dehydrogenase Complex Activity for Improved Production of l-Lysine, l-Valine, and 2-Ketoisovalerate. Jens Buchholz, et al. Appl Environ Microbiol. 2013 Sep;79(18):5566-5575. PMC3754147, F1
Pathway figure: Enzymes of the central metabolism with the biosynthetic pathway of 2-ketoisovalerate/l-valine and l-lysine in C
